Integrin alphav-beta1 complex
Organism: Homo sapiens
Complex Portal accession: CPX-1819
Also called: αvβ1 integrin complex; alpha-v/beta-1 integrin complex
Assembly: Heterodimer

Cell adhesion, bi-directional signaling receptor which functions as a link between the extra-cellular matrix and the cytoskeleton. Receptor for vitronectin, cytotactin, fibronectin, fibrinogen, laminin, matrix metalloproteinase-2, osteopontin, osteomodulin, prothrombin, thrombospondin and von Willibrand Factor. Recognize the sequence R-G-D in a wide array of ligands.

Properties: Heterodimer of an alpha and a beta subunit. The alpha subunit is composed of an heavy and a light chain linked by a disulfide bond. The ligand-binding site forms in a region at the intersection of the integrin alpha-chain beta-propeller and the betaI domain, with the alpha chain being central in determining ligand specificity.

Gene Ontology: integrin-mediated signaling pathway (GO:0007229); cell-matrix adhesion (GO:0007160); alphav-beta1 integrin complex (GO:0034682); transmembrane signaling receptor activity (GO:0004888)

Components:
ITGB1 (Integrin beta-1, UniProt P05556), 1 copy
ITGAV (Integrin alpha-V, UniProt P06756), 1 copy

Reactome: R-HSA-216015
ChEMBL targets: CHEMBL2111407
Evidence: physical interaction evidence used in manual assertion (ECO:0000353); intact:EBI-16415074
References: PMID 19693543, PMID 12297042